GRSF1 (Homo sapiens): relations recorded in Comparative Toxicogenomics Database
Pathway Commons computed the links between genes from records about chemicals. Many just mean that two genes share a chemical or a treatment in the cited papers.

GRSF1 has its expression controlled by FGF2 [PMID 37664457]; NOG [PMID 27188386].
GRSF1 has its state changed by OGA.
GRSF1 is affected by 1-chloro-2,4-dinitrobenzene; 4,4'-sulfonyldiphenol [PMID 34186270]; Aflatoxin B2 alpha [PMID 30157460]; Copper [PMID 20971185]; FR900359 [PMID 37730182]; N(alpha)-methyl-L-tryptophan [PMID 31054353]; aflatoxin B1 [PMID 30157460]; all-trans-retinoic acid [PMID 33167477]; aristolochic acid A [PMID 33212167]; atrazine [PMID 22378314]; benzo[a]pyrene [PMID 30157460]; benzo[a]pyrene diol epoxide I [PMID 19150397]; bisphenol A [PMID 34186270, 37567409]; cobalt dichloride [PMID 19376846]; copper(II) sulfate [PMID 19549813]; cyclosporin A [PMID 25562108]; dorsomorphin [PMID 27188386]; doxorubicin [PMID 29803840]; enzyme inhibitor [PMID 23301498]; formaldehyde [PMID 23649840]; ivermectin [PMID 32959892]; methyl methanesulfonate [PMID 23649840]; phenylmercury acetate [PMID 26272509, 27188386]; ribonucleotide; sodium arsenite [PMID 21925251].